Pathway figure: Inhibition of the KAI1 cancer metastasis suppressor pathway in African-American patients
Paper: Interactions among genes, tumor biology and the environment in cancer health disparities: examining the evidence on a national and global scale. Tiffany A. Wallace, et al. Carcinogenesis. 2011 Aug;32(8):1107-1121. PMC3149201, Fig. 1
Candidate Homo sapiens genes, from OCR of the figure and alias matching: CXCL10, CXCL2, CXCL3, CXCL8, CXCL14, CXCL1, CXCL5, CXCL12, CXCL9, ACKR1, CXCL13, CXCL11, CXCL6, PF4, PPBP, CD82, AMFR

Caption: Inhibition of the KAI1 cancer metastasis suppressor pathway in African-American patients. KAI1 on tumor cells was shown to interact with DARC on the vascular endothelium, leading to metastasis suppression (). Loss of DARC expression on erythrocytes, which is common in populations of African ancestry, and reduced DARC expression in tumors may compromise this metastasis suppressor pathway. Other mechanisms of KAI1 suppression include the loss of KAI1 expression, which is commonly found in many human cancers, and overexpression of the autocrine motility factor receptor (AMFR or gp78) which targets KAI1 for degradation (). AMFR was found to be overexpressed in prostate and breast tumors of African-American patients when compared with tumors from European-American patients (,,).
